(25R)-3alpha,7alpha-dihydroxy-5beta-cholestan-26-oate + reduced [NADPH--hemoprotein reductase] + O2 = (25R)-3alpha,7alpha,12alpha-trihydroxy-5beta-cholestan-26-oate + oxidized [NADPH--hemoprotein reductase] + H2O + H(+)
Rhea reaction RHEA:82331

Left side:
- (25R)-3alpha,7alpha-dihydroxy-5beta-cholestan-26-oate [(25R)-3α,7α-dihydroxy-5β-cholestan-26-oate]: CHEBI:58750; formula C27H45O4, charge -1; SMILES C[C@H](CCC[C@@H](C)[C@H]1CC[C@H]2[C@@H]3[C@H](O)C[C@@H]4C[C@H](O)CC[C@]4(C)[C@H]3CC[C@]12C)C(=O)[O-]
- reduced [NADPH--hemoprotein reductase]: GENERIC:11964; reactive part FMNH2 (CHEBI:57618)
- O2 [dioxygen]: CHEBI:15379; formula O2, charge 0; SMILES O=O
Right side:
- (25R)-3alpha,7alpha,12alpha-trihydroxy-5beta-cholestan-26-oate [(25R)-3α,7α,12α-trihydroxy-5β-cholestan-26-oate]: CHEBI:58734; formula C27H45O5, charge -1; SMILES C[C@H](CCC[C@@H](C)[C@H]1CC[C@H]2[C@@H]3[C@H](O)C[C@@H]4C[C@H](O)CC[C@]4(C)[C@H]3C[C@H](O)[C@]12C)C(=O)[O-]
- oxidized [NADPH--hemoprotein reductase]: GENERIC:11965; reactive part FMN (CHEBI:58210)
- H2O [water]: CHEBI:15377; formula H2O, charge 0; SMILES O
- H(+) [hydron]: CHEBI:15378; formula H, charge 1; SMILES [H+]
Reaction SMILES (left to right): [H][C@@]12C[C@H](O)CC[C@]1(C)[C@@]1([H])CC[C@@]3(C)[C@@]([H])(CC[C@]3([H])[C@H](C)CCC[C@@H](C)C(=O)[O-])[C@]1([H])[C@H](O)C2.CC1=C(C)C=C2C(=C1)NC1=C(NC(=O)NC1=O)N2C[C@H](O)[C@H](O)[C@H](O)COP(=O)([O-])[O-].O=O>>[H][C@@]12C[C@H](O)CC[C@]1(C)[C@@]1([H])C[C@H](O)[C@@]3(C)[C@@]([H])(CC[C@]3([H])[C@H](C)CCC[C@@H](C)C(=O)[O-])[C@]1([H])[C@H](O)C2.CC1=C(C)C=C2C(=C1)/N=C1/C(=O)[N-]C(=O)N=C1N2C[C@H](O)[C@H](O)[C@H](O)COP(=O)([O-])[O-].[H]O[H].[H+]
Status: approved, chemically balanced.

Enzymes curated in Swiss-Prot (4 proteins, 4 organisms):
- Homo sapiens (Human): CYP8B1, 7-alpha-hydroxycholest-4-en-3-one 12-alpha-hydroxylase (Q9UNU6; physiological direction left-to-right; experimental; PMID:39214664)
- Mus musculus (Mouse): Cyp8b1, 7-alpha-hydroxycholest-4-en-3-one 12-alpha-hydroxylase (O88962; physiological direction left-to-right; by similarity)
- Oryctolagus cuniculus (Rabbit): CYP8B1, 7-alpha-hydroxycholest-4-en-3-one 12-alpha-hydroxylase (O02766; physiological direction left-to-right; by similarity)
- Sus scrofa (Pig): CYP8B1, 5-beta-cholestane-3-alpha,7-alpha-diol 12-alpha-hydroxylase (Q7YRB2; physiological direction left-to-right; by similarity)

Literature: PMID:39214664
